MNXR105870: Y+LAT2 Utilized transport

Reaction: L-leucine (MNXM1106761) [side 1] + Na(+) (MNXM27) [side 1] + L-ornithine (MNXM741175) [side 2] = L-leucine (MNXM1106761) [side 2] + Na(+) (MNXM27) [side 2] + L-ornithine (MNXM741175) [side 1]
Mass and charge balanced. Transport between compartments.
Compounds:
- L-leucine (MNXM1106761; chebi:57427), C6H13NO2, charge 0, SMILES CC(C)C[C@H]([NH3+])C(=O)[O-]
- Na(+) (MNXM27; chebi:29101), Na, charge 1, SMILES [Na+]
- L-ornithine (MNXM741175; chebi:46911), C5H13N2O2, charge 1, SMILES [NH3+]CCC[C@H]([NH3+])C(=O)[O-]

The same reaction in each source database:
- BiGG r1959 (Y+LAT2 Utilized transport): L-Leucine [cytosol] + Sodium [cytosol] + Ornithine [extracellular] = Ornithine [cytosol] + L-Leucine [extracellular] + Sodium [extracellular]
- Rhea 74963: L-ornithine(in) + L-leucine(out) + Na(+)(out) = L-ornithine(out) + L-leucine(in) + Na(+)(in)
- VMH r1959: Sodium [extracellular] + Ornithine [cytosol] + L-leucine [extracellular] => Sodium [cytosol] + L-leucine [cytosol] + Ornithine [extracellular]
